Organism: Bos taurus
Type: enzyme
General function: Involved in cardiac muscle cell differentiation

Associated metabolites
Potassium

Protein: TSC1 protein (gene TSC1, UniProt A6QQZ6, BMDBP02650)